CAD (carbamoyl-phosphate synthetase 2, aspartate transcarbamylase, and dihydroorotase)
Homo sapiens, iPTMnet

Substrates (phosphorylation sites) (1):
- CAD (carbamoyl-phosphate synthetase 2, aspartate transcarbamylase, and dihydroorotase): T1037 (HPRD); PMID 11986331, 12438317
